Regulon: YtrA regulon
Organism: Clostridium novyi NT
Source: RegPrecise 3
Regulator type: Transcription factor
Size: 5 genes in 1 operons
Method: comparative genomics reconstruction; positions are relative to the first gene's start codon
Biological process: Multidrug resistance; Multidrug efflux; Antibiotic resistance
Regulator family: GntR/Others
Regulator locus tag: NT01CX_0244
Regulog: YtrA - Clostridia-1

Regulated operons:
Operon ytrA-ytrB-ytrC-NT01CX_0241-NT01CX_0240
  Site: AAGTGTACTAGTTAAATTAATACACTT at -121 (score 7.4)
  ytrA (NT01CX_0244): Transcriptional regulator, GntR family
  ytrB (NT01CX_0243): ABC-type transport system, ATPase component
  ytrC (NT01CX_0242): ABC-type transport system, permease component
  NT01CX_0241: ABC transporter, ATP-binding protein
  NT01CX_0240: Related to ABC transporter permease component
